Curated chemical-gene interactions, Comparative Toxicogenomics Database
Organism: Homo sapiens

The compound results in increased activity of protein:
- CASP3 (PMID 26918645)

The compound results in increased expression of mRNA:
- CASP3 (PMID 26918645)

Effects on cell and tissue processes:
- the compound results in increased apoptotic process, in A549 Cells (PMID 26918645)
- the compound results in increased apoptotic process, in Hep G2 Cells (PMID 26918645)
- Acetylcysteine inhibits the reaction [the compound results in increased cell death], in A549 Cells (PMID 26918645)
- Acetylcysteine inhibits the reaction [the compound results in increased cell death], in Hep G2 Cells (PMID 26918645)
- the compound results in increased cell death, in A549 Cells (PMID 26918645)
- the compound results in increased cell death, in Hep G2 Cells (PMID 26918645)
- the compound results in decreased glutathione biosynthetic process, in A549 Cells (PMID 26918645)
- the compound results in decreased glutathione biosynthetic process, in Hep G2 Cells (PMID 26918645)
- the compound results in increased negative regulation of mitotic cell cycle, in A549 Cells (PMID 26918645)
- the compound results in increased negative regulation of mitotic cell cycle, in Hep G2 Cells (PMID 26918645)
- the compound results in increased reactive oxygen species biosynthetic process, in A549 Cells (PMID 26918645)
- the compound results in increased reactive oxygen species biosynthetic process, in Hep G2 Cells (PMID 26918645)
- the compound affects regulation of mitochondrial membrane potential, in Hep G2 Cells (PMID 26918645)
- the compound affects regulation of mitochondrial membrane potential, in A549 Cells (PMID 26918645)

Compound: CuFe2O4 (MeSH C523076)
